NAP1L4 (Homo sapiens): relations recorded in Comparative Toxicogenomics Database
Gene-to-gene relations here were derived automatically, often by joining two papers through a shared chemical. They need not mean that one gene acts on the other.

NAP1L4 has its expression controlled by FGF2 [PMID 37664457]; INS [PMID 28628672]; PPARA [PMID 19710929].
NAP1L4 is affected by 17beta-estradiol [PMID 23019147]; 2,3,7,8-tetrachlorodibenzodioxine [PMID 21570461, 22574217]; 3-isobutyl-1-methyl-7H-xanthine [PMID 28628672]; 4,4'-sulfonyldiphenol [PMID 28628672]; Arsenic [PMID 25304211]; FR900359 [PMID 37730182]; Resveratrol [PMID 23557933]; aflatoxin B1 [PMID 30157460]; benzo[a]pyrene [PMID 27901495]; benzo[a]pyrene diol epoxide I [PMID 19150397]; benzo[e]pyrene [PMID 30157460]; bis(2-chloroethyl) sulfide [PMID 19845377]; bisphenol A [PMID 29275510, 31601247, 31675489, 34947998, 37567409]; bisphenol F [PMID 28628672]; cadmium dichloride [PMID 26472689]; carbamazepine [PMID 25979313]; cisplatin [PMID 27392435]; clozapine [PMID 34122009]; copper(II) oxide [PMID 25470785]; coumestrol [PMID 19167446]; dexamethasone [PMID 28628672]; doxorubicin [PMID 29385562]; fulvestrant [PMID 31601247]; gallic acid [PMID 34408198]; genistein [PMID 16705744].
NAP1L4 is affected by indometacin [PMID 28628672]; ivermectin [PMID 32959892]; methapyrilene [PMID 30157460]; methyl methanesulfonate [PMID 23649840]; pirinixic acid [PMID 19710929]; quercetin [PMID 35688186]; ribonucleotide.